Caption: Metabolic pathway of α-farnesene synthesis from glucose in Yarrowia lipolytica. In the first module, acetyl-CoA is converted to mevalonate, providing precursor for the second module. In the second module, mevalonate is converted to α-farnesene. Red bold font, expression of heterologous proteins. Black bold font, overexpression of endogenous proteins. AtoB, acetyl-CoA acetyltransferase from Escherichia coli; HMGR, NADH-dependent HMG-CoA reductase from Bordetella petrii; α-FS, α-farnesene synthetase from apple (Malus × domestica)
Paper: Engineering the oleaginous yeast Yarrowia lipolytica for production of α-farnesene. Yinghang Liu, et al. Biotechnol Biofuels. 2019;12:296. PMC6927232, F1
Pathway figure: Metabolic pathway of Alpha-farnesene synthesis from glucose in Yarrowia lipolytica
